Pathway figure: Here, we report that, similar to glioma, breast cancer stem cells also depend more on oxidative phosphorylation for their energy needs
Paper: PMC4131557
